Candidate Homo sapiens genes, from OCR of the figure and alias matching: JAK3, TRAF2, TRAF1, STAT3, TRAF6, TRAF5, MAPKAPK2, ATF1, FCER2, ICAM1, LTA
Candidate Mus musculus genes, from OCR of the figure and alias matching: Jak3, Traf2, Traf1, Stat3, Tank, Traf6, Traf5, Act1, Mapkapk2, Atf1, Icam1, Lta

Caption: The fourth-ranked enriched canonical pathway identified using IPA at 2 hpi – the CD40 signaling pathway. Red shading indicates increased expression in MAP-infected MDM relative to the non-infected control MDM. Green shading indicates decreased expression in MAP-infected MDM relative to the non-infected control MDM. White and gray shading indicates non-expression and non-differential expression, respectively.
Paper: Analysis of the Bovine Monocyte-Derived Macrophage Response to Mycobacterium avium Subspecies Paratuberculosis Infection Using RNA-seq. Maura E. Casey, et al. Front Immunol. 2015;6:23. PMC4316787, F4
Pathway figure: Fourth-ranked enriched canonical pathway identified using IPA at 2 hpi – the CD40 signaling pathway
